# pdss1, prenyl (decaprenyl) diphosphate synthase, subunit 1 (Danio rerio)

Lipid-related gene in the LIPID MAPS Proteome Database (LMP011945). Gene ID 550349. UniProt Q567H1.

Synonyms: tprt; wu:fc11f12; wu:fd05d05; zgc:112058
Similarity: Belongs to the FPP/GGPP synthase family.
GO function: transferase activity (IEA)
GO process: isoprenoid biosynthetic process (IEA)
Domains: Isoprenoid synthase domain; Polyprenyl synthetase; Polyprenyl synthetase-related